# VSTM1
Organism: Homo sapiens
Protein name: V-set and transmembrane domain-containing protein 1

Receptors in cell-cell communication lists:
ADGRG3 (Adhesion G protein-coupled receptor G3): listed by CellPhoneDB (via LIANA), LIANA consensus, NicheNet v2
LAMP1 (Lysosome-associated membrane glycoprotein 1): listed by CellPhoneDB (via LIANA), LIANA consensus, NicheNet v2